MNXR113452: flavanone,[reduced NADPH---hemoprotein reductase]:oxygen oxidoreductase (3',5'-dihydroxylating)

Reaction: 2 [Reduced NADPH---hemoprotein reductase] + (2S)-flavanone + 2 O2 = 2 [Oxidized NADPH---hemoprotein reductase] + 3',5'-Dihydroxyflavanone + 2 H2O
Not balanced or not checked.
EC numbers: 1.14.14.81 (flavonoid 3',5'-hydroxylase)

The same reaction in each source database:
- KEGG R10069 (flavanone,[reduced NADPH---hemoprotein reductase]:oxygen oxidoreductase (3',5'-dihydroxylating)): Flavanone + 2 [Reduced NADPH---hemoprotein reductase] + 2 Oxygen <=> 3',5'-Dihydroxyflavanone + 2 [Oxidized NADPH---hemoprotein reductase] + 2 H2O
